GMP biosynthesis in Aliivibrio salmonicida (strain LFI1238) (Vibrio salmonicida (strain LFI1238))

Class: Purine metabolism

Sub-pathway: GMP from XMP (L-Gln route)
Step 1 of 1: GMP synthase [glutamine-hydrolyzing], gene guaA (VSAL_I0738), UniProt B6EGZ6, EC 6.3.5.2
  XMP + L-glutamine + ATP + H2O = GMP + L-glutamate + AMP + diphosphate + 2 H(+) [RHEA:11680]
  Evidence for the pathway: by sequence model
